Operon: sigV to yrhK operon
Species: Bacillus subtilis 168
Database: SubtiWiki

Genes in order:
1. sigV (BSU_27120): RNA polymerase ECF-type sigma factor SigV
2. rsiV (BSU_27130): anti-sigma factor to SigV
3. oatA (BSU_27140): O-acetyl transferase
4. yrhK (BSU_27150): unknown

Sigma factor: sigV
